Organism: Homo sapiens
Source: CORUM
Cell line: HEK293T cells; HeLa cells
Purification: anti tag coimmunoprecipitation; confocal microscopy
Reference: PMID 15492225

Subunits (2):
- MYD88 (MYD88 innate immune signal transduction adaptor): Myeloid differentiation primary response protein MyD88
- IRF7 (interferon regulatory factor 7): Interferon regulatory factor 7

Complex: IRF7-MYD88 complex
Activation of the IFN promoter by the MyD88-IRF-7 complex was further enhanced by TRAF6 and IRAK4.
Synonyms: MYD88-IRF7 complex
Functions: pattern recognition receptor signaling pathway; toll-like receptor signaling pathway; MyD88-dependent toll-like receptor signaling pathway; cytoplasm; positive regulation of type I interferon production; innate immune response; positive regulation of DNA-templated transcription; defense response to virus
